mir219 in oligodendrocyte differentiation and myelination
Organism: Rattus norvegicus. WikiPathways WP2811.
Classified as: neuron; regulatory pathway; neuroglioblast (sensu Nematoda and Protostomia)

Young and environmentally enriched exosomes deliver functional miR-219 that impacts oligodendrocyte differentiation and myelination. Schematic illustration of the involvement of miR-219 in oligodendrocyte differentiation. 
Upon exposure to nutritive exosomes, neural stem cells preferentially enter the oligodendrocyte lineage due to the inhibition of the proneurogenic factor NeuroD1. miR-219 also suppresses expression of a number of other factors that inhibit OPC differentiation, such as PDGFRα, a receptor for a mitogenic factor that promotes proliferation and prohibits differentiation. Finally, miR-219 decreases levels of ELOVL7, a regulator of lipid metabolism whose over-activity could lead to demyelination.

How the pathway is wired (the order is not curated; it follows the arrows of the diagram):
1. (Mir219-1 (Mir219a1), Mir219-2) -| (Foxj3, Pdgfra, Zfp238 (Zbtb18), Sox6, Hes5) (PMID 20223197)
2. (Mir219-1 (Mir219a1), Mir219-2) -| Elovl7 (PMID 20035504)
3. (Mir219-1 (Mir219a1), Mir219-2) -| Neurod1
4. cell -> cell (inhibited by (Foxj3, Pdgfra, Zfp238 (Zbtb18), Sox6, Hes5))
5. cell -> cell (promoted by Elovl7)
6. cell -> cell (with Neurod1)
7. cell -> cell

Members (9): Elovl7, Foxj3, Pdgfra, Neurod1, Zbtb18, Mir219a1, Sox6, Hes5, Mir219-2

Diagram labels: Neuron; Neural stem cell; Pre-Oligodendrocyte (O1); Oligodendrocyte precursor cell (O4); Myelinating Oligodendrocyte (MBP)
References:
- Pusic AD et al. (2014) Youth and environmental enrichment generate serum exosomes containing miR-219 that promote CNS myelination. Glia. PMID 24339157
- Zhao X et al. (2010) MicroRNA-mediated control of oligodendrocyte differentiation. Neuron. PMID 20223198
- Shin D et al. (2009) Dicer ablation in oligodendrocytes provokes neuronal impairment in mice. Ann Neurol. PMID 20035504
- Dugas JC et al. (2010) Dicer1 and miR-219 Are required fornormal oligodendrocyte differentiation and myelination. Neuron. PMID 20223197